Proposed mechanism by which HBV hijacks IFN/JAK/STAT pathway via activating SOCS2 to facilitate immune evasion and viral infection
Hepatitis B Virus e Antigen Activates the Suppressor of Cytokine Signaling 2 to Repress Interferon Action. Yi Yu, et al. Sci Rep. 2017;7:1729. PMC5431827, F8

A proposed mechanism by which HBV hijacks IFN/JAK/STAT pathway via activating SOCS2 to facilitate immune evasion and viral infection. During hepatitis B virus (HBV) infection, the extracellular viral protein (hepatitis B e antigen, HBeAg) activates the cellular factor (suppressor of cytokine signaling 2, SOCS2) expression through regulating the extracellular regulated protein kinase (ERK) signaling. Activated SOCS2 subsequently hijacks the IFN/JAK/STAT pathway to reduce tyrosine kinase 2 (TYK2) stability and phosphorylation, downregulate interferon-α/β receptor 1 (IFN-α/βR1, IFNAR1) and interferon-λ1 receptor (cytokine receptor family 2 member 4, CRF2-4 or IL-10Rβ) production, attenuate signal transducer and activator of transcription 1 (STAT1) phosphorylation and nucleus translocation, and finally block IFN-stimulated genes (ISGs) expression, which results in the facilitation of HBV immune evasion, persistent infection, and possible pathogenesis.

Possible Homo sapiens genes, matched automatically to the figure's text: TYK2, JAK1, TK2, SOCS2, IRF9, STAT2, STAT1, IFNAR2, IFNAR1
